Curated chemical-gene interactions, Comparative Toxicogenomics Database
Organism: Rattus norvegicus

Interactions in context:
- the compound binds to and results in decreased activity of ADORA3 protein (PMID 19966059, 20860664)
- the compound inhibits the reaction [N(6)-(3-iodobenzyl)-5'-N-methylcarboxamidoadenosine inhibits the reaction [Phenylephrine results in increased expression of ADORA3 mRNA]] (PMID 19966059)
- the compound inhibits the reaction [N(6)-(3-iodobenzyl)-5'-N-methylcarboxamidoadenosine inhibits the reaction [Phenylephrine results in increased expression of ADORA3 protein]] (PMID 19966059)
- the compound inhibits the reaction [[9-(2-hydroxy-3-nonyl)adenine co-treated with 4-nitrobenzylthioinosine] inhibits the reaction [Phenylephrine results in increased expression of NPPA mRNA]] (PMID 19966059)
- the compound inhibits the reaction [N(6)-(3-iodobenzyl)-5'-N-methylcarboxamidoadenosine inhibits the reaction [Phenylephrine results in increased expression of NPPA mRNA]] (PMID 15452191)

Effects on cell and tissue processes:
- the compound inhibits the reaction [2-chloro-N(6)-(3-iodobenzyl)adenosine-5'-N-methyluronamide results in increased apoptotic process], in Myocytes, Cardiac, Cells, Cultured (PMID 10854059)
- the compound inhibits the reaction [2-chloro-N(6)-(3-iodobenzyl)adenosine-5'-N-methyluronamide results in increased calcium-mediated signaling], in Myocytes, Cardiac, Cells, Cultured (PMID 10854059)

Compound: 2,3-diethyl-4,5-dipropyl-6-phenylpyridine-3-thiocarboxylate-5-carboxylate (MeSH C419146)
